Organism: Mycobacteroides abscessus (strain ATCC 19977 / DSM 44196 / CCUG 20993 / CIP 104536 / JCM 13569 / NCTC 13031 / TMC 1543 / L948) (Mycobacterium abscessus)

Sub-pathway: NAD(+) from deamido-NAD(+) (ammonia route)
Step 1 of 1: NH(3)-dependent NAD(+) synthetase, gene nadE (MAB_3419), UniProt B1ME26, EC 6.3.1.5
  deamido-NAD(+) + NH4(+) + ATP = AMP + diphosphate + NAD(+) + H(+) [RHEA:21188]
  Function: Catalyzes the ATP-dependent amidation of deamido-NAD to form NAD. Uses ammonia as a nitrogen source.
  Evidence for the pathway: by sequence model

Pathway: NAD(+) biosynthesis (cofactor biosynthesis) in Mycobacteroides abscessus (strain ATCC 19977 / DSM 44196 / CCUG 20993 / CIP 104536 / JCM 13569 / NCTC 13031 / TMC 1543 / L948) (Mycobacterium abscessus).
